Anthocyanin biosynthesis in Rosa hybrid cultivar

Class: Pigment biosynthesis

Member: Anthocyanidin 5,3-O-glucosyltransferase, gene RhGT1, UniProt Q4R1I9, EC 2.4.1.-
  Function: Sequentially catalyzes two glycosylation steps at the 5-OH and 3-OH positions of anthocyanidin. Unglycosylated anthocyanidin or anthocyanidin 5-O-glucoside, but not anthocyanidin 3-O-glucoside, can be used as glucosyl acceptor.
